Organism: Homo sapiens
Source: PhosphoSitePlus regulatory sites

Modified sites with a known effect (8):
- Y40 phosphorylation: FYGKNSSyVHGGLDS | domain NTF2 | function: molecular association, regulation | protein binding: G3BP-1 (induced) | PMID 35798143
- S149 phosphorylation: VTEPQEEsEEEVEEP | function: molecular association, regulation; intracellular localization; activity, inhibited; protein conformation | process: carcinogenesis, induced; cell motility, induced; cell growth, induced; apoptosis, inhibited; cytoskeletal reorganization | protein binding: G3BP-1 (disrupted); CAPRIN1 (disrupted); USP10 (induced) | other binding: RNA (disrupted) | note: induces ESM1 stabilization | PMID 11604510; 12642610; 27022092; 27083003; 32302571; 32302572; 33065005; 36922679; 37672657
- S232 phosphorylation: EDAQKSSsPAPADIA | function: molecular association, regulation; protein conformation | protein binding: G3BP-1 (disrupted) | PMID 12642610; 32302572
- K376 acetylation: LRINSGGkLPNFGFV | domain RRM_1 | function: molecular association, regulation | protein binding: PABP 1 (disrupted) | other binding: RNA (disrupted) | note: K376 acetylation led to SG disassembly | PMID 31481451
- R435 monomethylation: LRGPGGPrGGLGGGM | process: translation, altered | note: inhibits Stress Granules (SGs)-RNA granule assembly upon environmental stress | PMID 27601476
- R447 monomethylation: GGMRGPPrGGMVQKP | process: translation, altered | note: inhibits Stress Granules (SGs)-RNA granule assembly upon environmental stress | PMID 27601476
- R460 methylation: KPGFGVGrGLAPRQ_ | process: signaling pathway regulation | note: Wnt/NFAT signaling | PMID 29626090
- R460 monomethylation: KPGFGVGrGLAPRQ_ | process: translation, altered | note: inhibits Stress Granules (SGs)-RNA granule assembly upon environmental stress | PMID 27601476

Protein: G3BP1 (G3BP stress granule assembly factor 1)
Protein type: Adaptor/scaffold; EC 3.6.4.12; EC 3.6.4.13; Helicase; RNA-binding
UniProt: Q13283
